L-homocysteine biosynthesis in Nitrosomonas eutropha (strain DSM 101675 / C91 / Nm57)

Class: Amino-acid biosynthesis

Sub-pathway: L-homocysteine from S-adenosyl-L-homocysteine
Step 1 of 1: Adenosylhomocysteinase, gene ahcY (Neut_1892), UniProt Q0AEV8, EC 3.13.2.1
  S-adenosyl-L-homocysteine + H2O = L-homocysteine + adenosine [RHEA:21708]
  Cofactors: NAD(+)
  Location: Cytoplasm
  Function: May play a key role in the regulation of the intracellular concentration of adenosylhomocysteine.
  Evidence for the pathway: by sequence model
